Text mining of the figure suggests these Homo sapiens genes: IL7R, ICOS, IL23R, STAT3
Text mining of the figure suggests these Mus musculus genes: 106821731, Il7r, Icos, Stat3

Caption: Co-stimulatory signals that enhance MAIT cell activation. (A) TLR agonists, including PAM2Cys, CpG, and PolyI:C, enhance MAIT cell response in the presence of the ligand. (B) Co-stimulation through the TL1A-DR3 pathway results in enhanced MAIT cell proliferation and the release of Granzyme B, IFN- γ, and TNF- α. (C) Infections trigger IL-7 release by different cells, including hepatocytes. IL-7 co-stimulates MAIT cells enabling cell proliferation and the release of IL-17, Granzyme B, and TNF- α. (D) Bacterial infection induces the expression of ICOS ligand (ICOSL) and ICOS (ICOS) on APC and MAIT, respectively. The increased expression of ICOS and IL23R signalling in MAIT cells enhance secretion of pro-inflammatory cytokines.
Paper: The Immune Modulating Properties of Mucosal-Associated Invariant T Cells. Melina Ioannidis, et al. Front Immunol. 2020;11:1556. PMC7438542, F1
Pathway figure: Co-stimulatory signals that enhance MAIT cell activation
